Olfactory receptors-F8
Signalling relations curated in SPIKE. Organism: Homo sapiens.
Mass Import

Family with members: OR8B3, OR8B2, OR8S1, OR8D4, OR8D1, OR8K1, OR8I2, OR8A1, OR8U9, OR8D2, OR8U8, OR8H3, OR8H2, OR8H1, OR8K3, OR8J3, OR8B4, OR8K5, OR8J1, OR8G5, OR8B8, OR8G1, OR8B12, OR8U1